RHEA:43688: pyruvate, phosphate dikinase

Enzyme classification: EC 2.7.9.1, pyruvate, phosphate dikinase
Equation: N(tele)-phospho-L-histidyl/L-threonyl-[pyruvate, phosphate dikinase] + pyruvate = L-histidyl/L-threonyl-[pyruvate, phosphate dikinase] + phosphoenolpyruvate
Participants:
- N(tele)-phospho-L-histidyl/L-threonyl-[pyruvate, phosphate dikinase]: GENERIC:10650; reactive part L-threonine residue (CHEBI:30013); reactive part N(tele)-phospho-L-histidine residue (CHEBI:83586)
- pyruvate: CHEBI:15361; formula C3H3O3, charge -1; SMILES CC(=O)C(=O)[O-]
- L-histidyl/L-threonyl-[pyruvate, phosphate dikinase]: GENERIC:10649; reactive part L-histidine residue (CHEBI:29979); reactive part L-threonine residue (CHEBI:30013)
- phosphoenolpyruvate [phosphonatoenolpyruvate]: CHEBI:58702; formula C3H2O6P, charge -3; SMILES C=C(OP(=O)([O-])[O-])C(=O)[O-]
Reaction SMILES (left to right): *N[C@H](C(*)=O)[C@@H](C)O.*N[C@@H](CC1=CN(P(=O)([O-])[O-])C=N1)C(*)=O.CC(=O)C(=O)[O-]>>*N[C@@H](CC1=CNC=N1)C(*)=O.*N[C@H](C(*)=O)[C@@H](C)O.C=C(OP(=O)([O-])[O-])C(=O)[O-]
Status: approved, chemically balanced.

Literature: PMID:6326674, PMID:5821721, PMID:20044937
